KATNB1: pathway-derived functional interactions
Reactome functional interaction network. Organism: Homo sapiens.

KATNB1 is acted on by [expression control] JUN.